MNXR151498: Demand for Thiamin, Mitochondrial

Reaction: thiamine [side 1] = thiamine [side 2]
Mass and charge balanced. Transport between compartments.

The same reaction in each source database:
- BiGG DM_thm_m (Demand for Thiamin, Mitochondrial): Thiamin [model boundary] = Thiamin [mitochondrion]
- BiGG EX_thm_e (Thiamin exchange): Thiamin [model boundary] = Thiamin [extracellular]
- BiGG THMt_h (Thiamine transport to the cytosol from the plastid): Thiamin [cytosol] = Thiamin [chloroplast]
- BiGG THMtex (Thiamine transport via diffusion (extracellular to periplasm)): Thiamin [periplasm] = Thiamin [extracellular]
- BiGG THMtrbc (Thiamine transprot (passive - red blood cell)): Thiamin [cytosol] = Thiamin [extracellular]
- Rhea 34919: thiamine(in) = thiamine(out)
- ModelSEED rxn09300 (Thiamine transport via diffusion (extracellular to periplasm); EX_thm_e; THMtex; Thiamine transport via diffusion; thiamin or thiamin monophosphate transport; thiamin transport): Thiamin [inside] = Thiamin [outside]
- ModelSEED rxn11006 (thiamin transport (Plasma membrane); EX_thm_e; TRANS-RXNBWI-5.ce; Thiamine transport via diffusion; thiamin or thiamin monophosphate transport; thiamin transport): Thiamin [outside] = Thiamin [inside]
- ModelSEED rxn33238 (thiamin or thiamin monophosphate transport (Plastidal membrane); EX_thm_e; TRANS-RXNBWI-6.cd; Thiamine transport via diffusion; thiamin or thiamin monophosphate transport; thiamin transport): Thiamin [inside] = Thiamin [outside]
- VMH THMte: Thiamin [cytosol] => Thiamin [extracellular]
- VMH THMtepp: Thiamin [cytosol] => Thiamin [periplasm]
- VMH THMtex: Thiamin [extracellular] => Thiamin [periplasm]
- VMH THMtrbc: Thiamin [extracellular] => Thiamin [cytosol]
